Ubiquitination enzymes in the Wnt/Beta-catenin signaling pathway of CRC
The cross talk of ubiquitination and chemotherapy tolerance in colorectal cancer. Ze Rong, et al. J Cancer Res Clin Oncol. 2024 Mar 23;150(3). PMC10960765, F2

The role of ubiquitination enzymes in the Wnt/β-catenin signaling pathway of CRC. Under normal cellular conditions (in the absence of WNT), β-catenin in the cytoplasm undergo UPS-mediated degradation by interacting with a destructive complex (DC) consisting of APC, Axin, CK1 and glycogen synthase kinase 3 (GSK3-β). DVL removes FZD6 from the cell membrane via RNF43/ZNRF3 binding. LPR is also deleted. The ubiquitination enzymes β-TrCP and UBES2S promote the degradation of β-catenin. On the other hand, Wnt binding to the LPR and FZD6 prevents β-catenin degradation, the C-terminus of LRP is phosphorylated and the binding of Axin inhibits the interaction of β-catenin with DCs, leading to stable transfer of β-catenin to the nucleus that binds to the TCF/LEF transcription factors to activate transcription of Wnt target genes. Expression of β-catenin is promoted by TRIM29 and TRIM27. RNF14 promotes β-catenin binding to TCF/LEF. β-Catenin degradation has been shown to be inhibited by NEDD4L, Smurf2, CRBN, SIAH and RNF146

Possible Homo sapiens genes, matched automatically to the figure's text: RNF43, ZNRF3, APC, CTNNB1, UBE2S, NEDD4L, SMURF2, TRIM29, TRIM27, RNF146, RNF14
